MNXR154750: Metabolism (Formation/Degradation) of ArgValTrp

Reaction: L-valine + L-arginine + L-tryptophan = Arginyl-Valyl-Tryptophan + 2 H2O
Mass and charge balanced.
Compounds:
- L-valine (MNXM199; chebi:57762), C5H11NO2, charge 0, SMILES CC(C)[C@H]([NH3+])C(=O)[O-]
- L-arginine (MNXM739527; chebi:32682), C6H15N4O2, charge 1, SMILES NC(=[NH2+])NCCC[C@H]([NH3+])C(=O)[O-]
- L-tryptophan (MNXM741553; chebi:57912), C11H12N2O2, charge 0, SMILES [NH3+][C@@H](CC1=CNC2=C1C=CC=C2)C(=O)[O-]
- Arginyl-Valyl-Tryptophan (MNXM744637; biggM:argvaltrp), C22H34N7O4, charge 1, SMILES CC(C)[C@H](NC(=O)[C@H](N)CCCNC(N)=[NH2+])C(=O)N[C@H](CC1=CNC2=CC=CC=C12)C(=O)O
- H2O (WATER; mnx:WATER), H2O, charge 0, SMILES [H]O[H]

The same reaction in each source database:
- BiGG ARGVALTRPr (Metabolism (Formation/Degradation) of ArgValTrp): L-Arginine + L-Tryptophan + L-Valine = 2 H2O H2O + Arginyl-Valyl-Tryptophan
